Carbohydrate degradation in Bacillus thuringiensis serovar kurstaki (strain ATCC 35866 / NRRL B-4488 / HD73)

Class: Carbohydrate degradation

Member: 5-deoxy-D-ribulose 1-phosphate aldolase, gene drdA, UniProt P0DTQ0, EC 4.1.2.-
  5-deoxy-D-ribulose 1-phosphate => dihydroxyacetone phosphate + acetaldehyde [RHEA:61300] PMID:30082730
  Cofactors: Mn(2+)
  Evidence for the pathway: curator inference (PMID:30082730)
Member: 5-deoxyribose 1-phosphate isomerase, gene drdI, UniProt P0DTQ1, EC 5.3.1.-, 5.3.1.23
  5-deoxy-alpha-D-ribose 1-phosphate => 5-deoxy-D-ribulose 1-phosphate [RHEA:61296] PMID:30082730
  5-(methylsulfanyl)-alpha-D-ribose 1-phosphate = 5-(methylsulfanyl)-D-ribulose 1-phosphate [RHEA:19989] PMID:30082730
  Function: Catalyzes the isomerization of 5-deoxy-alpha-D-ribose 1-phosphate to 5-deoxy-D-ribulose 1-phosphate, as part of a 5-deoxyribose salvage pathway that recycles this toxic radical SAM enzyme by-product to mainstream metabolites. Also seems to be able to catalyze the conversion of methylthioribose-1-phosphate (MTR-1-P) into methylthioribulose-1-phosphate (MTRu-1-P). However this enzyme may not function in methionine salvage in B.thuringiensis since it exists a paralog (MtnA) present in the methionine salvage pathway cluster.
  Evidence for the pathway: curator inference (PMID:30082730)
Member: 5-deoxyribose kinase, gene drdK, UniProt P0DTQ2, EC 2.7.1.-, 2.7.1.100
  5-deoxy-D-ribose + ATP => 5-deoxy-alpha-D-ribose 1-phosphate + ADP + H(+) [RHEA:61288] PMID:30082730
  5-(methylsulfanyl)-D-ribose + ATP = 5-(methylsulfanyl)-alpha-D-ribose 1-phosphate + ADP + H(+) [RHEA:22312] PMID:30082730
  Function: Catalyzes the ATP-dependent phosphorylation of 5-deoxyribose into 5-deoxy-alpha-D-ribose 1-phosphate, as part of a 5-deoxyribose salvage pathway that recycles this toxic radical SAM enzyme by-product to mainstream metabolites. Is also able to catalyze the phosphorylation of 5-methylthioribose into methylthioribose 1-phosphate, but this enzyme may not function in methionine salvage in B.thuringiensis since it exists a paralog (MtnK) present in the methionine salvage pathway cluster. Does not act on 5-deoxyribulose, 2-deoxyribose, ribose, fucose, fructose, fructose 6-phosphate, and glucose.
  Evidence for the pathway: curator inference (PMID:30082730)
